Updated role of ABA in seed maturation, dormancy, and germination
Updated role of ABA in seed maturation, dormancy, and germination. Faiza Ali, et al. J Adv Res. 2022 Jan;35:199-214. PMC8721241, F3

The function of ABA in seed germination and seedling establishment. Left, Seed completes germination successfully through degradation of active ABA into PA (phaseic acid) and DPA (dihydrophaseic acid)/DPAG with CYP707As regulated by REF6 and phaseic acid reductase (ABH2 and GT) respectively. During germination and seedling establishment, the core ABA signaling component SnRK2s and downstream ABI3/4/5 are activated or repressed by many factors directly or indirectly to promote seed germination and seedling establishment. For example, RAV1 and BASS2 bind to the ABI4 promoter to inhibit ABI4 expression, while MYB96 promotes ABI4 expression through binding to its promoter. A Casein Kinase 2 promotes ABI4 expression indirectly. Furthermore, ANAC060 transcription is activated directly by ABI4 through binding to its promoter to enhance post-germination. Several BTB-A2 proteins can impair SnRK2.3 stability to act as negative regulators of ABA signaling. NRT1.2 is identified as an ABA transporter to regulate downstream factors ABI1-ABI5, RAB18, etc. positively to mediate germination and seedling development. Further, some negative factors such as SUN24, UGT74E2, FOF2, and VQs regulate seed germination and seedling development through repressing ABI3-, ABI5-mediated ABA pathway. Activated and repressive effects are shown by arrows and bars, respectively.

Possible Homo sapiens genes, matched automatically to the figure's text: MAPK11, SNRK, ABI3
